cacna1ab (ZFIN:ZDB-GENE-090514-3)
GO-CAM causal activity model. Organism: Danio rerio.

Annotated activities:
- cacna1ab has high voltage-gated calcium channel activity [mutant phenotype: PMID 23616544]
- cacna1ab acts causally upstream of or within swimming behavior [mutant phenotype: PMID 22490555]
- cacna1ab acts causally upstream of or within neuromuscular synaptic transmission [mutant phenotype: PMID 22490555]
- cacna1ab acts causally upstream of or within thigmotaxis [mutant phenotype: PMID 22490555]
- cacna1ab has voltage-gated calcium channel activity [direct assay: PMID 25650925]